Pathway figure: Interaction network using Pathway studio
Paper: Biological network inferences for a protection mechanism against familial Creutzfeldt-Jakob disease with E200K pathogenic mutation. Sol Moe Lee, et al. BMC Med Genomics. 2014;7:52-52. PMC4151374, Figure 2
Automatic matches of the figure's words to Homo sapiens gene names (unchecked): LAMA3, KLKB1, TNF, PLG, VPS54, APOE, PRND, PRNP, SPRN

Caption: Interaction network using Pathway studio. Interactions between nodes are denoted by coloured arrows or lines. Seed nodes are marked as red circles. PLG and TNF are shown as significant interactions with the seed nodes, PRNP, prion diseases were marked as diamond-square.
